# SUPT20H
Organism: Homo sapiens
Identifier: Q8NEM7
Protein name: Transcription factor SPT20 homolog

Regulation collected from pathway and interaction resources:
- Binding partners, no direction known: ATXN1 [HPRD, IntAct, SPIKE; PMID 16713569, 32814053]; MAPK14 [HINT, HPRD, IntAct, Lit-BM-17, SPIKE; PMID 16751104, 20936779, 21988832, 19893488, 17145710]; UBQLN4 [HPRD, SPIKE; PMID 16713569]

Intercellular roles and location: intracellular